Reaction: H2O + 2',3'-Cyclic NADP <-> Nicotinamide + ADPribose 2',3'-cyclic phosphate (SABIO-RK)

Oryctolagus cuniculus: NAD(P)+ nucleosidase (EC 3.2.2.6). Source: Purification and characterization of a pyridine nucleotide glycohydrolase from rabbit spleen (PMID 2613697).
  - H2O + 2',3'-Cyclic NADP => ADPribose 2',3'-cyclic phosphate + Nicotinamide; tissue spleen; rate law Michaelis-Menten; pH 6.5, 39 °C; concentration(2',3'-Cyclic NADP) 0 to 0.004 M, Km(2',3'-Cyclic NADP) 0.00029 M, concentration(unknown compound) 0.0037 mg/ml, Vmax/Km(2',3'-Cyclic NADP) 0.2417 l g^-1 s^-1, Vmax 7e-05 mol s^-1 g^-1